PAMPs and DAMPs: Signal 0s that Spur Autophagy and Immunity
PAMPs and DAMPs: Signal 0s that Spur Autophagy and Immunity. Daolin Tang, et al. Immunol Rev. ;249(1):158-175. PMC3662247, F4

(A) Signaling pathways triggered by pathogen-associated molecular pattern (PAMPs) and damage-associated molecular pattern molecules (DAMPs). Lipopolysaccharide (LPS) activates both the myeloid differentiation factor 88 (MyD88)-dependent and TIR-domain-containing adapter-inducing interferon-β (TRIF)-dependent Toll-like receptor 4 (TLR4) pathways. The MyD88-dependent pathway is responsible for NF-κB and mitogen-activated protein kinase (MAPK) activation, which controls induction of proinflammatory cytokines. The TRIF-dependent pathway activates IRF3 by TANK-binding kinase 1 (TBK1)/IKKε, which is required for the induction of IFN-inducible genes. TLR1-TLR2 and TLR2-TLR6 recognize bacterial triacylated lipopeptide or diacyl lipopeptide, respectively, and recruit TIR adapter protein (TIRAP) and MyD88 at the plasma membrane to activate the MyD88-dependent pathway. TLR5 recognizes flagellin and activates the MyD88-dependent pathway. TLR3, TLR7, TLR8, and TLR9 reside in the endosome and recognize dsRNA, ssRNA, CpG DNA, or mitochondrial DNA (Mit DNA), respectively. They recruit TRIF or MyD88 to activate the IRF3 or IRF7 pathway. All immunogenic nucleic acids bind indicated cytosolic DNA sensors or RNA sensors, including retinoid acid-inducible gene I (RIG-I)-like receptors (RLRs), which are required for subsequent recognition by specific pattern recognition receptors to activate innate immune responses. DAMPs such as HMGB1, S100 proteins (S100s), and heat shock proteins (HSPs) recognize the receptor for advanced glycation end products (RAGE), TLR4, or triggering receptor expressed on myeloid cells-1 (TREM-1) and activate the MyD88-MAPK-NF-κB pathway. HMGB1 and RAGE activate the TLR9-MyD88 dependent pathway, which contributes to autoimmune pathogenesis. CD24 is a negative receptor to inhibit the DAMP-induced TLR4 pathway. ATP binding of the P2X7 receptor and uric acid, as well as asbestos and alum, increase activation of caspase-1 by the NALP3 inflammasome and other nucleotide-binding oligomerization domain (NOD)-like receptors (NLRs) to promote secretion of IL-1β and IL-18. PAMP and DAMP-mediated signaling and induction of an innate immune response usually results in resolution of infection, but may also cause chronic inflammation or autoimmunity by altering various cell death and survival mechanisms. (B) Mitochondria in mammalian cells are removed by autophagy via the NIX adapter during developmental elimination of mitochondria, or via PTEN-induced putative kinase 1 (Pink1) and Parkin-mediated ubiquitination (Ub) of voltage-dependent anion channel 1 (VDAC1), recognized by the adapter p62 for removal of stressed (e.g., depolarized or damaged) mitochondria. (C) Intracellular bacteria exposed to the cytosol are modified by ubiquitin (Ub) and recognized by the autophagic adapters p62 or nuclear dot protein 52 (NDP52)/TBK1 for sequestration into autophagosomes and subsequent elimination.

Candidate Homo sapiens genes, from OCR of the figure and alias matching: HMGB1, CASP1, TBK1, AIM2, TRAF6, LRRFIP1, MYD88, IRF3, IRF7, NBR1, VDAC1, TLR4, TIRAP, TLR1, TLR2, TLR6, TLR5, TLR9, CD24, TREM1, TLR8, TLR7, TLR3
